Organism: Homo sapiens
Source: CPAD, pathway

Members (2):
HMGB1, TLR4

Category: TLR4/NF-kappa B signaling pathway